Complex: B-T lymphocyte attenuator, BTLA-TNFRSF14 complex
Organism: Homo sapiens
Complex Portal accession: CPX-9322
Assembly: Heterodimer

Receptor complex that acts as a potent inhibitor of T-cell and cytokine activation, it triggers an inhibitory signalling pathway to negatively regulate lymphocyte proliferation. TNFRSF14 binding to BTLA results in a molecular switch to a co-inhibitory form from a co-stimulatory role when bound to TNFSF14 (CPX-9309). BTLA-TNFRSF14 mediates immune tolerance by inhibiting B-cell receptor (BCR) signalling molecules. BTLA's trans-engagement with HVEM on effector T cells results in the recruitment of PTPN6/SHP-1 (P29350) and PTPN11/SHP-2 (Q06124), two potent tyrosine phosphatases, to disable early T cell activation.

Properties: Complex formed of a single globular BTLA interacting with the membrane distal region of a rod-shaped TNFRSF14. BTLA binds TNFRSF14 using two short segments of eight and ten residues in length. The TNFRSF14 binding site for BTLA consists almost exclusively of residues from the cysteine rich domain 1, CRD1. The complex positions the C-termini of the two proteins in opposite directions and is consistent with the BTLA-TNFRSF14 complex formation known to occur between proteins residing on two different cells. Binary BTLA-TNFRSF14 interactions may also occur between proteins residing on the same cell.

Gene Ontology: plasma membrane protein complex (GO:0098797); negative regulation of T cell cytokine production (GO:0002725); negative regulation of T cell activation (GO:0050868); immune response-regulating cell surface receptor signaling pathway (GO:0002768); plasma membrane (GO:0005886); regulation of ERK1 and ERK2 cascade (GO:0070372); regulation of T cell tolerance induction to tumor cell (GO:0002846); regulation of B cell proliferation (GO:0030888)

Components:
1. BTLA (B- and T-lymphocyte attenuator, UniProt Q7Z6A9), 1 copy
2. TNFRSF14 (Tumor necrosis factor receptor superfamily member 14, UniProt Q92956), 1 copy

PDB structures: 2AW2
Evidence: physical interaction evidence used in manual assertion (ECO:0000353); intact:EBI-4314351
References: PMID 18613837, PMID 16169851, PMID 30984188, PMID 36552785